MNXR116713: reaction in the MetaNetX namespace

Reaction: an L-cysteinyl-[PchF non-ribosomal peptide synthase] + H(+) + AMP = L-cysteinyl-5'-AMP + a [PchF non-ribosomal peptide synthase protein]
Mass and charge balanced.
Compounds:
- an L-cysteinyl-[PchF non-ribosomal peptide synthase] (MNXM1089773; metacycM:L-cysteinyl-PchF), C17H31N4O9PS2*2, charge 0, SMILES [*]N[C@@H](COP(=O)([O-])OCC(C)(C)[C@@H](O)C(=O)NCCC(=O)NCCSC(=O)[C@@H]([NH3+])CS)C([*])=O
- H(+) (MNXM1; mnx:PROTON), H, charge 1, SMILES [H+]
- AMP (MNXM728294; chebi:456215), C10H12N5O7P, charge -2, SMILES NC1=NC=NC2=C1N=CN2[C@@H]1O[C@H](COP(=O)([O-])[O-])[C@@H](O)[C@H]1O
- L-cysteinyl-5'-AMP (MNXM7232; chebi:144924), C13H19N6O8PS, charge 0, SMILES NC1=NC=NC2=C1N=CN2[C@@H]1O[C@H](COP(=O)([O-])OC(=O)[C@@H]([NH3+])CS)[C@@H](O)[C@H]1O
- a [PchF non-ribosomal peptide synthase protein] (MNXM8992; metacycM:PchF), C14H25N3O8PS*2, charge -1, SMILES [*]N[C@@H](COP(=O)([O-])OCC(C)(C)[C@@H](O)C(=O)NCCC(=O)NCCS)C([*])=O

The same reaction in each source database:
- MetaCyc RXN-11117: (L-cysteinyl)adenylate + a [PchF non-ribosomal peptide synthase protein] => an L-cysteinyl-[PchF non-ribosomal peptide synthase] + AMP + H+
